LRRC37A (Homo sapiens): relations recorded in Comparative Toxicogenomics Database

LRRC37A is affected by doxorubicin [PMID 29803840].